MAL (mal, T cell differentiation protein (MAL blood group))
Homo sapiens, TRRUST v2

Content: regulatory links found by sentence-based text mining and checked by hand

Targets, direction not stated (2):
- MMP9 (matrix metallopeptidase 9): PMID 19724058
- MYL9 (myosin light chain 9): PMID 19724058
